# Spinasaponin A
KEGG compound C08984

[Properties]
  Formula: C42H66O14
  Exact mass: 794.4453
  Mol weight: 794.96

[Classification]
  Phytochemical compounds > Terpenoids > Triterpenoids (C30) > Oleananes

[Cross-references]
  CAS: 25406-56-8
  PubChem: 11176
  ChEBI: 9228
  KNApSAcK: C00003554
  J-GLOBAL: J193.317E
